polymyxin resistance

Organism: Pseudomonas aeruginosa PAO1
Source: PAMDB

Proteins
Bifunctional polymyxin resistance protein ArnA (arnA, PA3554); UDP-4-amino-4-deoxy-L-arabinose--oxoglutarate aminotransferase (arnB, PA3552); Undecaprenyl phosphate-alpha-4-amino-4-deoxy-L-arabinose arabinosyl transferase (arnT, PA3556); Undecaprenyl-phosphate 4-deoxy-4-formamido-L-arabinose transferase (arnC, PA3553)

Metabolites
NADH; Carbon dioxide; Oxoglutaric acid; Water; Hydrogen Ion; NAD; Uridine diphosphate glucuronic acid; 10-Formyltetrahydrofolate; Formic acid; L-Glutamic acid